1,12-benzoperylene
Homo sapiens, Comparative Toxicogenomics Database, MeSH C006718

1,12-benzoperylene results in increased expression of mRNA:
- AHR, AIP, CDKN1B, CXCL8, DDIT3, EIF2AK3, EP300, GTF2B, HSP90AA1, IL12A, IL6, NCOA1, NCOA2, NCOA3, NCOR2, NEDD8, NR2F1, NRIP1, POLR2A, POLR2B, PTGES3, RB1, RELA, SMARCA4, SOX9, SP1, SUMO1, TBP, TNF (PMID 35182551)
- BRCA2, POLB, POLD1, POLG, POLR2C, XRCC6 (PMID 31518672)
- NFE2L2, NQO1, PRDX1, SOD1, TFEB, ULK1 (PMID 39701484)
- ALDH3A1, HMOX1, TJP2 (PMID 38673911)
- CYP1A1 (PMID 17253728)
- CYP1B1 (PMID 27196671)

1,12-benzoperylene results in increased expression of protein:
- AIFM1, H2AX, MKI67 (PMID 31518672)
- CDKN1B, CXCL8 (PMID 35182551)
- LGALS3, SOD1 (PMID 39701484)

1,12-benzoperylene results in decreased expression of mRNA:
- GADD45B, XRCC1, XRCC6 (PMID 31518672)
- ATG9A (PMID 39701484)

1,12-benzoperylene results in decreased expression of protein:
- LAMP1, RAB7A (PMID 39701484)
- MKI67 (PMID 35182551)

1,12-benzoperylene affects the localization of protein:
- AHR (PMID 11141357)
- TOMM20 (PMID 39701484)

1,12-benzoperylene results in increased expression of:
- AHR, CYP4B1 (PMID 27234499)

1,12-benzoperylene results in increased activity of protein:
- AHR (PMID 11141357)

1,12-benzoperylene results in increased phosphorylation of protein:
- H2AX (PMID 37150498)

1,12-benzoperylene results in increased cleavage of protein:
- PARP1 (PMID 21132278)

Interactions in context:
- [1,12-benzoperylene co-treated with Benzo(a)pyrene] results in increased activity of AHR protein (PMID 17665671)
- 2-methyl-2H-pyrazole-3-carboxylic acid (2-methyl-4-o-tolylazophenyl)amide inhibits the reaction [1,12-benzoperylene affects the localization of AHR protein] (PMID 27234499)
- 2-methyl-2H-pyrazole-3-carboxylic acid (2-methyl-4-o-tolylazophenyl)amide inhibits the reaction [1,12-benzoperylene results in increased expression of AHR] (PMID 27234499)
- [acenaphthene co-treated with anthracene co-treated with 1,12-benzoperylene co-treated with 1,2,5,6-dibenzanthracene co-treated with fluorene co-treated with naphthalene co-treated with phenanthrene] results in increased activity of AHR protein (PMID 17665671)
- AHR protein affects the reaction [1,12-benzoperylene results in increased expression of CDKN1B mRNA] (PMID 35182551)
- AHR protein affects the reaction [1,12-benzoperylene results in increased expression of NR2F1 mRNA] (PMID 35182551)
- AHR protein affects the reaction [1,12-benzoperylene results in increased expression of SOX9 mRNA] (PMID 35182551)
- AHR protein affects the reaction [NR2F1 protein affects the reaction [1,12-benzoperylene results in increased expression of SOX9 mRNA]] (PMID 35182551)
- NR2F1 protein affects the reaction [AHR protein affects the reaction [1,12-benzoperylene results in increased expression of SOX9 mRNA]] (PMID 35182551)
- Acetylcysteine inhibits the reaction [1,12-benzoperylene results in increased expression of AIFM1 protein] (PMID 31518672)
- [retene co-treated with benzo(a)fluorene co-treated with benzo(b)fluorene co-treated with benzo(c)fluorene co-treated with triphenylene co-treated with benzo(e)pyrene co-treated with 1,12-benzoperylene] results in increased expression of ALDH3A1 mRNA (PMID 38673911)
- 2-methyl-2H-pyrazole-3-carboxylic acid (2-methyl-4-o-tolylazophenyl)amide inhibits the reaction [1,12-benzoperylene results in increased expression of CDKN1B mRNA] (PMID 35182551)
- NR2F1 protein affects the reaction [1,12-benzoperylene results in increased expression of CDKN1B mRNA] (PMID 35182551)
- 1,12-benzoperylene results in increased expression of and affects the localization of CTSB protein (PMID 39701484)
- [Acetylcysteine co-treated with 1,12-benzoperylene] results in increased expression of CTSB protein (PMID 39701484)
- [2-methyl-2H-pyrazole-3-carboxylic acid (2-methyl-4-o-tolylazophenyl)amide co-treated with 1,12-benzoperylene] results in increased expression of CXCL8 mRNA (PMID 35182551)
- [Benzo(a)pyrene co-treated with 1,12-benzoperylene] results in increased expression of CYP1A1 mRNA (PMID 11141357)
- [Benzo(a)pyrene co-treated with 1,12-benzoperylene] results in increased expression of CYP1A1 protein (PMID 11141357)
- CYP1A1 protein results in increased oxidation of 1,12-benzoperylene (PMID 23879290)
- [CYP1A1 protein results in increased oxidation of 1,12-benzoperylene] which results in increased abundance of 1,12-benzoperylene metabolite (PMID 23879290)
- [retene co-treated with benzo(a)fluorene co-treated with benzo(b)fluorene co-treated with benzo(c)fluorene co-treated with triphenylene co-treated with benzo(e)pyrene co-treated with 1,12-benzoperylene] results in increased expression of CYP1A1 mRNA (PMID 38673911)
- CYP1B1 protein results in increased oxidation of 1,12-benzoperylene (PMID 23879290)
- [CYP1B1 protein results in increased oxidation of 1,12-benzoperylene] which results in increased abundance of 1,12-benzoperylene metabolite (PMID 23879290)
- [retene co-treated with benzo(a)fluorene co-treated with benzo(b)fluorene co-treated with benzo(c)fluorene co-treated with triphenylene co-treated with benzo(e)pyrene co-treated with 1,12-benzoperylene] results in increased expression of CYP1B1 mRNA (PMID 38673911)
- 2-methyl-2H-pyrazole-3-carboxylic acid (2-methyl-4-o-tolylazophenyl)amide inhibits the reaction [1,12-benzoperylene results in increased expression of CYP4B1] (PMID 27234499)
- 2-methyl-2H-pyrazole-3-carboxylic acid (2-methyl-4-o-tolylazophenyl)amide inhibits the reaction [1,12-benzoperylene results in increased expression of EIF2AK3 mRNA] (PMID 35182551)
- Cycloheximide inhibits the reaction [2-methyl-2H-pyrazole-3-carboxylic acid (2-methyl-4-o-tolylazophenyl)amide inhibits the reaction [1,12-benzoperylene results in increased expression of EIF2AK3 mRNA]] (PMID 35182551)
- 2-methyl-2H-pyrazole-3-carboxylic acid (2-methyl-4-o-tolylazophenyl)amide inhibits the reaction [1,12-benzoperylene results in increased expression of H2AX protein] (PMID 35182551)
- Acetylcysteine inhibits the reaction [1,12-benzoperylene results in increased expression of HMOX1 mRNA] (PMID 39701484)
- [retene co-treated with benzo(a)fluorene co-treated with benzo(b)fluorene co-treated with benzo(c)fluorene co-treated with triphenylene co-treated with benzo(e)pyrene co-treated with 1,12-benzoperylene] results in increased expression of HMOX1 mRNA (PMID 38673911)
- [2-methyl-2H-pyrazole-3-carboxylic acid (2-methyl-4-o-tolylazophenyl)amide co-treated with 1,12-benzoperylene] results in increased expression of IL12A mRNA (PMID 35182551)
- [2-methyl-2H-pyrazole-3-carboxylic acid (2-methyl-4-o-tolylazophenyl)amide co-treated with 1,12-benzoperylene] results in increased expression of IL6 mRNA (PMID 35182551)
- 2-methyl-2H-pyrazole-3-carboxylic acid (2-methyl-4-o-tolylazophenyl)amide inhibits the reaction [1,12-benzoperylene results in decreased expression of MKI67 protein] (PMID 35182551)
- Acetylcysteine inhibits the reaction [1,12-benzoperylene results in increased expression of MKI67 protein] (PMID 31518672)
- Acetylcysteine inhibits the reaction [1,12-benzoperylene results in increased expression of NFE2L2 mRNA] (PMID 39701484)
- Acetylcysteine inhibits the reaction [1,12-benzoperylene results in increased expression of NQO1 mRNA] (PMID 39701484)
- 2-methyl-2H-pyrazole-3-carboxylic acid (2-methyl-4-o-tolylazophenyl)amide inhibits the reaction [1,12-benzoperylene results in increased expression of NR2F1 mRNA] (PMID 35182551)
- NR2F1 protein affects the reaction [1,12-benzoperylene results in increased expression of SOX9 mRNA] (PMID 35182551)
- Acetylcysteine inhibits the reaction [1,12-benzoperylene results in increased expression of PRDX1 mRNA] (PMID 39701484)
- Acetylcysteine inhibits the reaction [1,12-benzoperylene results in increased expression of SOD1 mRNA] (PMID 39701484)
- Acetylcysteine inhibits the reaction [1,12-benzoperylene results in increased expression of SOD1 protein] (PMID 39701484)
- 2-methyl-2H-pyrazole-3-carboxylic acid (2-methyl-4-o-tolylazophenyl)amide inhibits the reaction [1,12-benzoperylene results in increased expression of SOX9 mRNA] (PMID 35182551)
- Acetylcysteine inhibits the reaction [1,12-benzoperylene results in increased expression of TFEB mRNA] (PMID 39701484)
- [retene co-treated with benzo(a)fluorene co-treated with benzo(b)fluorene co-treated with benzo(c)fluorene co-treated with triphenylene co-treated with benzo(e)pyrene co-treated with 1,12-benzoperylene] results in increased expression of TJP2 mRNA (PMID 38673911)
- [2-methyl-2H-pyrazole-3-carboxylic acid (2-methyl-4-o-tolylazophenyl)amide co-treated with 1,12-benzoperylene] results in increased expression of TNF mRNA (PMID 35182551)
- [1,12-benzoperylene co-treated with Acetylcysteine] results in increased expression of ULK1 mRNA (PMID 39701484)

Effects on cell and tissue processes:
- 1,12-benzoperylene results in increased autophagosome, in Lung, Cell Line, Transformed (PMID 39701484)
- 1,12-benzoperylene results in decreased cell population proliferation, in Bronchi, Cell Line (PMID 27234499)
- 2-methyl-2H-pyrazole-3-carboxylic acid (2-methyl-4-o-tolylazophenyl)amide inhibits the reaction [1,12-benzoperylene results in decreased cell population proliferation], in Bronchi, Cell Line (PMID 27234499)
- 1,12-benzoperylene results in increased cellular response to DNA damage stimulus, in Bronchi, Epithelial Cells, Cell Line, Cell Nucleus (PMID 31518672)
- 1,12-benzoperylene results in increased cellular response to UV-A, in HaCaT Cells (PMID 37150498)
- [1,12-benzoperylene affects cholesterol homeostasis] which results in decreased abundance of Cholesterol, HDL (PMID 37019984)
- 1,12-benzoperylene results in increased detection of oxidative stress, in Bronchi, Cell Line (PMID 27234499)
- 2-methyl-2H-pyrazole-3-carboxylic acid (2-methyl-4-o-tolylazophenyl)amide promotes the reaction [1,12-benzoperylene results in increased detection of oxidative stress], in Bronchi, Cell Line (PMID 27234499)
- 1,12-benzoperylene results in increased endoplasmic reticulum organization, in Lung, Cell Line, Transformed, Endoplasmic Reticulum (PMID 39701484)
- 1,12-benzoperylene results in increased glutathione metabolic process, in Alveolar Epithelial Cells, Cell Line (PMID 29526570)
- [1,12-benzoperylene results in increased glutathione metabolic process] which results in decreased abundance of Glutathione, in Alveolar Epithelial Cells, Cell Line (PMID 29526570)
- [1,12-benzoperylene co-treated with Chloroquine] results in increased lysosome, in Lung, Cell Line, Transformed (PMID 39701484)
- 1,12-benzoperylene results in decreased lysosome, in Lung, Cell Line, Transformed (PMID 39701484)
- Acetylcysteine inhibits the reaction [1,12-benzoperylene results in decreased lysosome], in Lung, Cell Line, Transformed (PMID 39701484)
- Chloroquine inhibits the reaction [1,12-benzoperylene results in decreased lysosome], in Lung, Cell Line, Transformed (PMID 39701484)
- 1,12-benzoperylene affects mitochondrion organization, in Lung, Cell Line, Transformed, Mitochondria (PMID 39701484)
- [1,12-benzoperylene affects mitochondrion organization] which results in increased vesicle, in Lung, Cell Line, Transformed, Mitochondria (PMID 39701484)
- 1,12-benzoperylene results in increased mitophagy, in Lung, Cell Line, Transformed, Mitochondria (PMID 39701484)
- 1,12-benzoperylene results in increased negative regulation of cell population proliferation, in Alveolar Epithelial Cells, Cell Line (PMID 29526570)
- 1,12-benzoperylene results in increased negative regulation of superoxide dismutase activity, in Alveolar Epithelial Cells, Cell Line (PMID 29526570)
- 1,12-benzoperylene results in increased phagophore, in Lung, Cell Line, Transformed (PMID 39701484)
- 1,12-benzoperylene results in increased positive regulation of apoptotic process, in HaCaT Cells (PMID 37150498)
- 1,12-benzoperylene results in increased positive regulation of execution phase of apoptosis, in Alveolar Epithelial Cells, Cell Line (PMID 29526570)
- 1,12-benzoperylene results in increased positive regulation of reactive oxygen species biosynthetic process, in Alveolar Epithelial Cells, Cell Line (PMID 29526570)
- 1,12-benzoperylene results in increased positive regulation of reactive oxygen species biosynthetic process, in HaCaT Cells (PMID 37150498)
- 1,12-benzoperylene results in increased superoxide metabolic process, in Lung, Cell Line, Transformed (PMID 39701484)
- [1,12-benzoperylene results in increased superoxide metabolic process] which results in increased abundance of Superoxides, in Lung, Cell Line, Transformed (PMID 39701484)
- Acetylcysteine inhibits the reaction [[1,12-benzoperylene results in increased superoxide metabolic process] which results in increased abundance of Superoxides], in Lung, Cell Line, Transformed (PMID 39701484)
- 1,12-benzoperylene results in increased vesicle, in Lung, Cell Line, Transformed, Cytoplasm (PMID 39701484)
- 1,12-benzoperylene results in increased vesicle budding from membrane, in Bronchi, Cell Line (PMID 27234499)
- 1,12-benzoperylene results in increased vesicle organization, in Bronchi, Epithelial Cells, Cell Line, Cytoplasm (PMID 31518672)
- 1,12-benzoperylene results in increased vesicle organization, in Bronchi, Epithelial Cells, Cell Line, Transformed (PMID 35182551)
